Segregation of acute activity and cell transcriptional gene expression in POMC and NPY/AgRP cells
Effects of metabolic state on the regulation of melanocortin circuits. Linh Lieu, et al. Physiol Behav. ;224:113039-113039. PMC7387173, Fig. 3

The top portion represents the segregation of acute activity in POMC and NPY/AgRP cells. Each receptor type is dedicated by a color to represent receptor expression and is shown on the bottom left hand side of the figure. The signaling pathway of each receptor type is then shown by arrow movement. In POMC neurons, Leptin and Adiponectin act through Phosphoinositide 3-kinase signaling pathway leading to activation of a putative transient receptor protein 5 (TRPC5) channel. Serotonin acts via Phospholipase C and TRPC5. Insulin acts through PI3K as well but ultimately targets an ATP-sensitive potassium channels (KATP). In AgRP cells, Adiponectin, Leptin, and Insulin act through a PI3K-KATP dependent mechanism. Ghrelin acts through a mixed cation channel. Adiponectin Receptors (AdipoR); Ghrelin Receptors (GhsR); Glucagon-like peptide Receptors (GLP-1r); Insulin Receptors (InsR); Leptin Receptors (LepR); Serotonin 2C Receptors (5-HT2cR). The bottom portion of the figure shows cell subtypes based on transcriptional profiling data in Campbell et al. []. Neuron clusters are named after the specified gene. POMC has three subtypes: n14.Ttr, n15.Anxa2, and n21.Glipr1; AgRP has 2 subtypes: n12.Sst and n13.Gm8773. The size of each partition, although not to scale, is meant to represent the expression value of each specified receptor in relation to the other subtypes of the cell (POMC or NPY/AgRP).

Candidate Homo sapiens genes, from OCR of the figure and alias matching: LEPR, INSR, GHSR, TRPC5, NPY, AGRP, PC, POMC
